resiniferatoxin
Cavia, Comparative Toxicogenomics Database, MeSH C024353

Interactions in context:
- Ruthenium Red inhibits the reaction [resiniferatoxin results in increased secretion of CALCA protein] (PMID 7694442)
- Ruthenium Red inhibits the reaction [resiniferatoxin results in increased secretion of TAC1 protein] (PMID 7694442)
